Pathway figure: BCAA catabolic pathway
Paper: Pregnancy in an adolescent with maple syrup urine disease: Case report. Michelle E. Abadingo, et al. Mol Genet Metab Rep. 2021 Jun;27:100745. PMC8042167, F1
Candidate Homo sapiens genes, from OCR of the figure and alias matching: BCKDK, PDHA1, DHTKD1, PPM1K, BCKDHB, PDHB, SNORA73A

Caption: Overview of the BCAA catabolic pathway. BCAA leucine, isoleucine, and valine undergo transamination that is catalyzed by branched-chain aminotransferase (BCAT). This reaction requires α-Ketoglutarate, leading to the production of α-ketoacids α-ketoisocaproic acid (KIC), α-keto-β-methylvaleric acid (KMV), and α-ketoisovaleric acid (KIV). These intermediates undergo oxidative decarboxylation, catalyzed by the branched-chain α-ketoacid dehydrogenase (BCKAD) complex.Figure reprinted from Blackburn PR, Gass JM, Pinto e Vairo F, Farnham KM, Atwal HK, Macklin S et al. Maple syrup urine disease: mechanisms and management. Appl Clin Genet. 2017; 10: 57–66. This figure has been reproduced with permission from Dove Medical Press.
